MNXR119811: ketol-acid reductoisomerase [NAD(P)(+)]

Reaction: (2S)-2-acetolactate + NAD(P)H = NAD(P) + (2R)-2,3-dihydroxy-3-methylbutanoate
Not balanced or not checked.
EC numbers: 1.1.1.383 (ketol-acid reductoisomerase [NAD(P)(+)])

The same reaction in each source database:
- MetaCyc RXN-16061: (2R)-2,3-dihydroxy-3-methylbutanoate + NAD(P)+ <= (S)-2-acetolactate + NAD(P)H + H+
- ModelSEED rxn44514: (R)-2,3-Dihydroxy-3-methylbutanoate + NAD-P-OR-NOP = H+ + (S)-2-Acetolactate + NADH-P-OR-NOP
